MNXR135371: reaction in the MetaNetX namespace

Reaction: Selenocysteine selenate = L-selenocysteine
Not balanced or not checked.
Compounds:
- Selenocysteine selenate (MNXM12926; seedM:cpd03403)
- L-selenocysteine (MNXM732923; chebi:57843), C3H7NO2Se, charge 0, SMILES [NH3+][C@@H](C[SeH])C(=O)[O-]

The same reaction in each source database:
- ModelSEED rxn06816: Selenocysteine = Selenocysteine selenate
